Thymidylate synthase (gene TYMS, UniProt P04818, HMDBP04363, locus 18p11.32); also called TS, TSase

Organism: Homo sapiens
Type: enzyme
EC: 2.1.1.45
General function: Involved in thymidylate synthase activity
Specific function: Contributes to the de novo mitochondrial thymidylate biosynthesis pathway.
Domains: Thymidylat_synt (PF00303)

Reactions:
reaction R02101 (experimental data)

Pathways:
Beta Ureidopropionase Deficiency (SMP00172); Capecitabine Action Pathway (SMP00469); Capecitabine Metabolism Pathway (SMP00607); Dihydropyrimidinase Deficiency (SMP00178); dTTP biosynthesis; Fluorouracil Action Pathway (SMP00470); Fluorouracil Metabolism Pathway (SMP00608); Gemcitabine Action Pathway (SMP00446); Gemcitabine Metabolism Pathway (SMP00603); MNGIE (Mitochondrial Neurogastrointestinal Encephalopathy) (SMP00202); One carbon pool by folate (map00670); One carbon pool by folate (map00670); Pyrimidine metabolism (map00240); Pyrimidine metabolism (map00240); UMP Synthase Deficiency (Orotic Aciduria) (SMP00219)

Associated metabolites:
Raltitrexed (PMID 10047461, 10430100, 10482907, 10496350, 10499608, 11752352, 18773878, 10598555, 10592235); Floxuridine (PMID 10482907, 10553409, 10697523, 10697524, 10891536, 11752352); Trifluridine (PMID 11752352, 15125867, 19886911, 19816940, 18600528, 4719131, 16010590, 6436227, 15571283, 20372850, 14719072, 18798063, 16902987, 17179993, 6010427); Trimethoprim (PMID 17139284, 17016423, 8538681, 10090784, 8920005, 19622858, 10592235); Gemcitabine (PMID 15655942, 16563096, 15795320, 17166391, 16818496, 11752352); Fluorouracil (PMID 16538493, 16563096, 16596248, 16609021, 16719540, 11752352, 15353299, 21332317); Methotrexate (PMID 17586865); Pemetrexed (PMID 11252887, 11524555, 11531245, 11742712, 11763166, 11752352, 11848474, 12023793, 14596699, 15795320, 12571811); Folinic acid (PMID 12453856, 15025795, 16251201, 11752352); Capecitabine (PMID 15132128, 15134221, 15709193, 15866500, 16926630, 11752352); 5,10-Methylene-THF; dUMP; Dihydrofolic acid; 5-Thymidylic acid

Gene Ontology:
Biological process: pyrimidine nucleobase metabolic process; DNA repair; response to drug; response to glucocorticoid stimulus; DNA replication; aging; response to organophosphorus; organ regeneration; developmental growth; cartilage development; phosphatidylinositol-mediated signaling; pyrimidine nucleoside biosynthetic process; regulation of transcription involved in G1/S phase of mitotic cell cycle; dTTP biosynthetic process; deoxyribonucleoside monophosphate biosynthetic process; dTMP biosynthetic process; dUMP metabolic process; immortalization of host cell by virus; intestinal epithelial cell maturation
Cellular component: mitochondrial inner membrane; cytosol; mitochondrial matrix; nucleoplasm
Function: catalytic activity; transferase activity; transferase activity, transferring one-carbon groups; methyltransferase activity; 5,10-methylenetetrahydrofolate-dependent methyltransferase activity; thymidylate synthase activity
Molecular function: nucleotide binding; cofactor binding; folic acid binding; thymidylate synthase activity
Process: metabolic process; nitrogen compound metabolic process; cellular nitrogen compound metabolic process; nucleobase, nucleoside, nucleotide and nucleic acid metabolic process; nucleobase, nucleoside and nucleotide metabolic process; nucleoside phosphate metabolic process; nucleotide metabolic process; pyrimidine nucleotide metabolic process; pyrimidine nucleotide biosynthetic process; pyrimidine nucleoside monophosphate biosynthetic process; pyrimidine deoxyribonucleoside monophosphate biosynthetic process; dtmp biosynthetic process

References:
PMID 15489334, PMID 19690332, PMID 2987839, PMID 2243092, PMID 2532645, PMID 3839505, PMID 2656695, PMID 8845352, PMID 11329255, PMID 11278511